Pathway figure: Genotype-Guided Prescription of Azathioprine Reduces the Incidence of Adverse Drug Reactions in TPMT Intermediate Metabolizers to a Similar Incidence as Normal Metabolizers
Paper: Genotype-Guided Prescription of Azathioprine Reduces the Incidence of Adverse Drug Reactions in TPMT Intermediate Metabolizers to a Similar Incidence as Normal Metabolizers. Ana Casajús, et al. Adv Ther. 2022;39(4):1743-1753. PMC8990928, F1
Candidate Homo sapiens genes, from OCR of the figure and alias matching: XDH, TPMT, NUDT15

Caption: Thiopurine metabolic pathway mediated by TPMT and NUDT15. AZA azathioprine, GST glutathione-S-transferase, 6-MP 6-mercaptopurine, XDH xanthine oxidase enzyme, 6TUA thiouric acid, HPRT hypoxanthine phosphoribosyltransferase, TIMP thioinosine monophosphate, TPMT thiopurine methyltransferase, MeMP methylmercaptopurine, MeTIMP methylthioinosine monophosphate, MeMPR methylmercaptopurine ribonucleotide, TGMP thioguanosine monophosphate, TGDP thioguanine nucleotide diphosphate, TGTP thioguanine nucleotide triphosphate, TdGMP thiodeoxydeoxyguanosine monophosphate, TdGDP 6-thiodeoxydeoxyguanosine bisphosphate, TdGTP 6-thiodeoxydeoxyguanosine trisphosphate
